cob(II)yrinate a,c -diamide biosynthesis I (early cobalt insertion) (PWY-7377)

Organism: Pseudomonas aeruginosa PAO1
Source: PAMDB

Proteins:
deacetylase of acs and cheY, regulates chemotaxis (cobB, PA1273); uroporphyrin-III C-methyltransferase S-adenosyl-L-methionine:uroporphyrinogen III (cobA, PA1778); cobalamin biosynthetic protein CbiD (cbiD, PA2908); Siroheme synthase (cysG, PA2611)

Metabolites:
cobalt-factor+III; cobalt-sirohydrochlorin; sirohydrochlorin; cobalt-precorrin-7; CO2; cobalt-precorrin-3; cobalt-precorrin-4; uroporphyrinogen-III; precorrin-1; S-adenosyl-L-methionine; S-adenosyl-L-homocysteine; precorrin-2; ATP; L-glutamine; cob(II)yrinate+c-monoamide; cob(II)yrinate+a,c-diamide; L-glutamate; ADP; phosphate; cobalt-precorrin-8; cobyrinate; NAD+; cobalt-precorrin-6B; cobalt-precorrin-6A; NADH; H2O; cobalt-precorrin-5A; H+; cobalt-precorrin-5B; acetaldehyde